Alclometasone Drug Metabolism Action Pathway (PW144369)

Organism: Homo sapiens
Category: Drug Action

Compounds and other labels in the diagram:
Alclometasone